A (cpd11609) in ModelSEED biochemistry

formula H2NR, charge 0, mass 17.0

Synonyms: Acceptor; Hydrogen-acceptor; Oxidized donor

KEGG C00028

Formed in:
- 2 NO + AH2 <=> H2O + Nitrous oxide + A (rxn05801, EC 1.7.2.5)
- 3 O2 + Heme + 3 AH2 <=> 3 H2O + CO + Biliverdin + Fe+2 + 3 A (rxn05808, EC 1.14.99.3)
- 3-phosphoadenylylsulfate + H+ + AH2 <=> ADP + Sulfite + A (rxn05888)
- O2 + 4-Anisic acid + AH2 <=> H2O + Formaldehyde + 4-Hydroxybenzoate + A (rxn05960, EC 1.14.99.15)
- O2 + 3-Hydroxybenzoate + AH2 <=> H2O + 2,3-Dihydroxybenzoate + A (rxn06014, EC 1.14.99.23)
- 2 O2 + Arachidonate + AH2 <=> H2O + Prostaglandin H2 + A (rxn06021, EC 1.14.99.1)
- O2 + Neu5Ac + AH2 <=> H2O + NeuNGc + A (rxn06048)
- O2 + Androstenedione + AH2 <=> H2O + Testololactone + A (rxn06052, EC 1.14.99.12)
- O2 + AH2 + Steroid <=> H2O + A + 21-Hydroxysteroid (rxn06102, EC 1.14.99.10)
- O2 + AH2 + Steroid <=> H2O + A + 17alpha-Hydroxysteroid (rxn06103, EC 1.14.99.9)
- O2 + Progesterone + AH2 <=> H2O + 17alpha-Hydroxyprogesterone + A (rxn06128, EC 1.14.99.9)
- O2 + Progesterone + AH2 <=> H2O + Testosterone acetate + A (rxn06129, EC 1.14.99.4)
- O2 + Progesterone + AH2 <=> H2O + DOC + A (rxn06130, EC 1.14.99.10)
- O2 + Progesterone + AH2 <=> H2O + 11alpha-Hydroxyprogesterone + A (rxn06131, EC 1.14.99.14)
- O2 + Ecdysone + AH2 <=> H2O + 20-Hydroxyecdysone + A (rxn06161, EC 1.14.99.22)
- 2 H2O + 2 ATP + Benzoyl-CoA + AH2 <=> 2 ADP + 2 Phosphate + Cyclohexa-1,5-dienecarbonyl-CoA + A (rxn06167, EC 1.3.7.8)
- Sulfoacetaldehyde + AH2 <=> Isethionate + A (rxn06187, EC 1.1.1.313)
- O2 + 21-Deoxycortisol + AH2 <=> H2O + Cortisol + A (rxn06261, EC 1.14.99.10)
- O2 + Supraene + AH2 <=> H2O + Squalene 2,3-oxide + A (rxn06266, EC 1.14.13.132)
- O2 + Estradiol + AH2 <=> H2O + 6beta-Hydroxyestradiol-17beta + A (rxn06310, EC 1.14.99.11)
- O2 + 2-Pyridone + AH2 <=> H2O + 2,5-Dihydroxypyridine + A (rxn06342, EC 1.14.99.26)
- O2 + 17alpha-Hydroxyprogesterone + AH2 <=> H2O + Cortodoxone + A (rxn06361, EC 1.14.99.10)
- O2 + AH2 + Stearoyl-[acyl-carrier protein] <=> 2 H2O + 3 H+ + A + Octadecenoyl-ACP (rxn06369, EC 1.14.19.2)
- O2 + Kynurenate + AH2 <=> 7,8-Dihydro-7,8-dihydroxykynurenate + A (rxn06380, EC 1.14.99.2)
- O2 + Vitamin K1 + AH2 <=> H2O + Vitamin K1 oxide + A (rxn06395, EC 1.14.99.20)
- Chlorate + AH2 <=> H2O + Chlorite + A (rxn06415, EC 1.97.1.1)
- L-Selenocysteine + AH2 <=> L-Alanine + Selenide + A (rxn06420, EC 4.4.1.16)
- Selenocysteine + AH2 <=> L-Alanine + Selenide + A (rxn06421, EC 4.4.1.16)
- T4 + AH2 <=> H+ + I- + T3 + A (rxn06466, EC 1.97.1.10)
- O2 + Pregnenolone + AH2 <=> H2O + 17alpha-Hydroxypregnenolone + A (rxn06482, EC 1.14.99.9)
- O2 + Pregnenolone + AH2 <=> H2O + 21-Hydroxypregnenolone + A (rxn06483, EC 1.14.99.10)
- O2 + Linoleoyl-CoA + AH2 <=> 2 H2O + gamma-Linolenoyl-CoA + A (rxn06492, EC 1.14.19.3)
- O2 + 11beta-Hydroxyprogesterone + AH2 <=> H2O + Corticosterone + A (rxn06505, EC 1.14.99.10)
- 2 O2 + Latia luciferin + AH2 <=> H2O + CO2 + Formate + Oxidized Latia luciferin + A + hn (rxn06521, EC 1.14.99.21)
- O2 + Juglone + AH2 <=> H2O + 3,5-Dihydroxy-1,4-naphthoquinone + A (rxn06654, EC 1.14.99.27)
- O2 + Linalool + AH2 <=> H2O + (E)-3,7-Dimethylocta-1,6-diene-3,8-diol + A (rxn06667, EC 1.14.13.151, 1.14.99.28)
- O2 + Pregna-4,9(11)-diene-3,20-dione + AH2 <=> H2O + 9,11alpha-Epoxypregn-4-ene-3,20-dione + A (rxn06676, EC 1.14.99.24)
- O2 + AH2 + [eIF5A-precursor]-deoxyhypusine <=> H2O + A + [eIF5A-precursor]-hypusine (rxn06693, EC 1.14.99.29)
- O2 + AH2 + 1-Alkyl-2-acylglycerophosphoethanolamine <=> 2 H2O + A + Plasmenylethanolamine (rxn06730, EC 1.14.99.19)
- 7-Dehydrodesmosterol + AH2 <=> 5alpha-Cholesta-7,24-dien-3beta-ol + A (rxn06762)
- O2 + zeta-Carotene + AH2 <=> 2 H2O + Neurosporene + A (rxn06790, EC 1.3.5.6, 1.3.99.26)
- O2 + Neurosporene + AH2 <=> 2 H2O + Lycopene + A (rxn06792, EC 1.3.5.6, 1.3.99.26)
- 7alpha,12alpha-Dihydroxycholest-4-en-3-one + AH2 <=> 7alpha,12alpha-Dihydroxy-5alpha-cholestan-3-one + A (rxn06795, EC 1.3.99.5)
- AH2 + H2 + N-Hydroxy-amino acid <=> A + 2-Oxoacid oxime (rxn06821)
- UroporphyrinogenI + AH2 <=> 6 H+ + Uroporphyrin I + A (rxn06826)
- Phosphonoacetaldehyde + AH2 <=> 2-Hydroxyethylphosphonate + A (rxn06885)
- 2 H+ + DDMU + AH2 <=> DDMS + A (rxn06891)
- O2 + DDT + AH2 <=> cis-2,3-Dihydrodiol DDT + A (rxn06892)
- O2 + Linoleate + AH2 <=> H2O + Crepenynate + A (rxn06955, EC 1.14.99.33)
- O2 + Thiophene-2-carbonyl-CoA + AH2 <=> H2O + 5-Hydroxythiophene-2-carbonyl-CoA + A (rxn06957, EC 1.14.99.35)
- O2 + Taxa-4,11-diene + AH2 <=> H2O + Taxa-4(20),11(12)-dien-5alpha-ol + A (rxn07097, EC 1.14.99.37)
- Carvol + AH2 <=> (1R,4R)-Dihydrocarvone + A (rxn07104, EC 1.3.99.25)
- alpha-Pinene + AH2 <=> H2O + Myrtenol + A (rxn07105, EC 1.14.-.-)
- O2 + Dihydroceramide + AH2 <=> 2 H2O + Ceramide + A (rxn07109, EC 1.14.-.-)
- O2 + Linoleate + AH2 <=> 2 H2O + Gamolenic acid + A (rxn07179, EC 1.14.19.3)
- O2 + Cholesterol + AH2 <=> H2O + 25-Hydroxycholesterol + A (rxn07205, EC 1.14.99.38)
- O2 + AH2 + Cathasterone <=> H2O + A + Teasterone (rxn07275, EC 1.14.-.-)
- O2 + AH2 + Campestanol <=> H2O + A + 6alpha-Hydroxycampestanol (rxn07299)
- O2 + AH2 + Typhasterol <=> H2O + A + Castasterone (rxn07302)
- O2 + Linolenate + AH2 <=> 2 H2O + A + Stearidonic acid (rxn07651, EC 1.14.19.-)
- O2 + AH2 + alpha-Linolenoyl-CoA <=> 2 H2O + A + Stearidonoyl-CoA (rxn07723, EC 1.14.19.3)
- PAN + 2 AH2 <=> H2O + Pantol + 2 A (rxn11582)
- O2 + (S)-N-Methylcoclaurine + AH2 <=> H2O + (S)-3'-Hydroxy-N-methylcoclaurine + A (rxn11615, EC 1.14.18.1)
- O2 + 19-Hydroxytestosterone + AH2 <=> 2 H2O + A + 19-Oxotestosterone (rxn11617)
- 2 O2 + zeta-Carotene + 2 AH2 <=> 4 H2O + Lycopene + 2 A (rxn11624)
- O2 + beta-Zeacarotene + AH2 <=> 2 H2O + gamma-Carotene + A (rxn11626)
- 4-Hydroxybenzoyl-CoA + AH2 <=> H2O + Benzoyl-CoA + A (rxn11651, EC 1.3.7.9)
- O2 + hexadecanoyl-acp + AH2 <=> H2O + A + hexadecenoyl-[acyl-carrier protein] (rxn11698, EC 1.14.19.2)
- S + AH2 <=> H2S + A (rxn11983)
- Vitamin K1 + AH2 <=> A + Phytonadiol (rxn11994, EC 1.6.5.2)
- DNTP + 3 AH2 <=> 2 H2O + Aminoparathion + 3 A (rxn12007)
- O2 + AH2 + 2,6-Naphthalenedisulfonic acid <=> Sulfite + A + 1,2-Dihydroxynaphthalene-6-sulfonate (rxn12014, EC 1.14.99.-)
- O2 + hexadecanoyl-acp + AH2 <=> 2 H2O + A + hexadecenoyl-[acyl-carrier protein] (rxn12017, EC 1.14.19.2)
- O2 + AH2 + 3'-N-Debenzoyl-2'-deoxytaxol <=> H2O + A + 3'-N-Debenzoyltaxol (rxn12022, EC 1.14.-.-)
- O2 + 17alpha-Hydroxypregnenolone + AH2 <=> H2O + Acetate + DHA + A (rxn12160, EC 1.14.99.9)
- O2 + 17alpha-Hydroxyprogesterone + AH2 <=> H2O + Acetate + Androstenedione + A (rxn12161, EC 1.14.99.9)
- AH2 + 4-Cholesten-7alpha,12alpha-diol-3-one <=> 7alpha,12alpha-Dihydroxy-5alpha-cholestan-3-one + A (rxn13992)
- O2 + 6-Hydroxynicotinate + AH2 <=> H2O + CO2 + 2,5-Dihydroxypyridine + A (rxn14006, EC 1.14.99.-)
- Glycine + 5-Formyltetrahydrofolate + AH2 + tRNA containing s2U <=> H2O + Tetrahydrofolate + A + tRNA containing cnm5s2U (rxn14208)
- 2 H2O + Bilirubin-bisglucuronoside + 3 AH2 <=> 2 Glucuronate + D-Urobilinogen + 3 A (rxn14254, EC 1.-.-.-, 3.2.1.31)
- H2O2 + AH2 <=> 2 H2O + A (rxn14265)
- Prostaglandin H2 + AH2 <=> PGF2a + A (rxn15318)
- 2 H2O + Bilirubin-bisglucuronoside + 3 AH2 <=> D-Urobilinogen + 2 beta-D-Glucuronic acid + 3 A (rxn15504, EC 1.-.-.-)
- (+)-alpha-Pinene + AH2 <=> H2O + Myrtenol + A (rxn15608, EC 1.14.-.-)
- O2 + Lycopene + AH2 <=> H2O + A + 3,4-Dehydrolycopene (rxn15683, EC 1.3.99.30)
- O2 + alpha-Carotene + AH2 <=> H2O + A + alpha-Cryptoxanthin (rxn15705, EC 1.14.99.45)
- O2 + NH3 + AH2 <=> H2O + Hydroxylamine + A (rxn16361, EC 1.14.99.39)
- O2 + beta-Amyrin + AH2 <=> H2O + A + 24-Hydroxy-beta-amyrin (rxn16446, EC 1.14.99.43)
- O2 + AH2 + Sophoradiol <=> H2O + Soyasapogenol B + A (rxn16447, EC 1.14.99.43)
- 4 O2 + 4 AH2 + 4,4'-Diapolycopene <=> 6 H2O + 4 A + 4,4'-Diapolycopenedial (rxn16514, EC 1.14.99.44)
- 2 O2 + 2 AH2 + 4,4'-Diaponeurosporene <=> 3 H2O + 2 A + 4,4'-Diaponeurosporen-4-al (rxn16575, EC 1.14.99.44)
- O2 + AH2 + 4,4'-Diaponeurosporen-4-al <=> H2O + A + 4,4'-Diaponeurosporenic acid (rxn16576, EC 1.14.99.44)
- H+ + gamma-Carotene + AH2 <=> beta-Carotene + A (rxn31246, EC 1.14.-.-)
- 2 H2O + 2 ATP + Benzoyl-CoA + AH2 <=> 2 Phosphate + Cyclohexa-1,5-dienecarbonyl-CoA + A (rxn31432)
- AH2 + (+)-(S)-Carvone <=> (1R,4S)-Iso-dihydrocarvone + A (rxn39692)
- O2 + AH2 + alpha-Pinene <=> H2O + Myrtenol + A (rxn39711)
- O2 + Zeinoxanthin + AH2 <=> H2O + Lutein + A (rxn39818)
- 3 O2 + 3 AH2 + 4,4'-Diaponeurosporene <=> 4 H2O + 3 A + 4,4'-Diaponeurosporenic acid (rxn39848)
- H2O + ATP + Chlorophyllide + AH2 <=> ADP + Phosphate + A + 3-Vinylbacteriochlorophyllide a (rxn39928, EC 1.3.99.35)
- O2 + AH2 + Chloroethane <=> H2O + Acetaldehyde + Cl- + A (rxn39931)
- O2 + beta-Carotene + AH2 <=> H2O + A + beta-carotene 15,15' epoxide (rxn39996)
- O2 + AH2 + (+)-Larreatricin <=> H2O + A + (+)-3'-Hydroxylarreatricin (rxn40070, EC 1.14.99.47)
- S-Adenosyl-L-methionine + L-Tyrosine + AH2 <=> L-Methionine + p-Cresol + 5'-Deoxyadenosine + A + Iminoglycine (rxn40101)
- 2 O2 + 2-Oxoglutarate + AH2 + Fumitremorgin B <=> H2O + CO2 + Succinate + A + Verruculogen (rxn40242, EC 1.14.11.38)
- 4 O2 + Heme + 4 AH2 <=> 4 H2O + CO + Fe+2 + 4 A + 5-Oxo-delta-bilirubin (rxn40261, EC 1.14.99.48)
- 4 O2 + Heme + 4 AH2 <=> 4 H2O + CO + Fe+2 + 4 A + 15-Oxo-beta-bilirubin (rxn40290)
Consumed in:
- 2 H2O + 2 NO + A <=> 2 Nitrite + AH2 (rxn05795, EC 1.7.2.1)
- NADH + H+ + A <=> NAD + AH2 (rxn05796, EC 1.6.99.3, 1.6.99.5)
- NADPH + H+ + A <=> NADP + AH2 (rxn05797, EC 1.6.99.1)
- H2O + 2 ADP + 2 Phosphate + NH3 + A <=> 2 ATP + Hydroxylamine + AH2 (rxn05798, EC 1.3.99.15)
- H2O + NH3 + A <=> Hydroxylamine + AH2 (rxn05799, EC 1.7.99.1)
- 3 H2O + Trithionate + A <=> 3 Sulfite + AH2 (rxn05802, EC 1.8.99.3)
- H2O + CO + A <=> CO2 + AH2 (rxn05803, EC 1.2.99.2)
- D-Lactate + A <=> Pyruvate + AH2 (rxn05804, EC 1.1.99.6)
- (S)-2-Hydroxyglutarate + A <=> 2-Oxoglutarate + AH2 (rxn05805, EC 1.1.99.2)
- D-Glucose + A <=> Gluconolactone + AH2 (rxn05806, EC 1.1.99.10, 1.1.99.35)
- H2O + Acetaldehyde + A <=> Acetate + AH2 (rxn05812, EC 1.2.99.6)
- L-Malate + A <=> Oxaloacetate + AH2 (rxn05815, EC 1.1.5.4)
- A + Acyl-CoA <=> AH2 + Dehydroacyl-CoA (rxn05832, EC 1.3.99.13, 1.3.99.3)
- Succinate + A <=> Fumarate + AH2 (rxn05836, EC 1.3.99.1)
- Glycolate + A <=> Glyoxalate + AH2 (rxn05851, EC 1.1.99.14)
- H2O + A + RCHO <=> Carboxylic acid + AH2 (rxn05857, EC 1.2.99.3, 1.2.99.6)
- H2O + N-Methyl-L-glutamate + A <=> L-Glutamate + Formaldehyde + AH2 (rxn05869, EC 1.5.99.5)
- H2O + Sarcosine + A <=> Glycine + Formaldehyde + AH2 (rxn05870, EC 1.5.8.3, 1.5.99.1)
- 1-Alcohol + A <=> AH2 + RCHO (rxn05884, EC 1.1.99.20)
- Nitrite + A <=> Nitrate + AH2 (rxn05896, EC 1.7.99.4)
- Sucrose + A <=> 3-Ketosucrose + AH2 (rxn05898, EC 1.1.99.13)
- Glycerol-3-phosphate + A <=> Glycerone-phosphate + AH2 (rxn05900, EC 1.1.99.4, 1.1.99.5)
- AMP + Sulfite + A <=> APS + AH2 (rxn05903, EC 1.8.99.2)
- 3 H2O + H2S + A <=> Sulfite + AH2 (rxn05904, EC 1.8.99.1)
- D-Fructose + A <=> 5-Dehydro-D-fructose + AH2 (rxn05905, EC 1.1.99.11)
- H2O + Uracil + A <=> Malonylurea + AH2 (rxn05911, EC 1.17.99.4)
- Choline + A <=> Betaine aldehyde + AH2 (rxn05921, EC 1.1.99.1)
- Glycerol + A <=> Glycerone + AH2 (rxn05925, EC 1.1.99.22)
- Butyryl-CoA + A <=> Crotonyl-CoA + AH2 (rxn05936, EC 1.3.8.1)
- L-Proline + A <=> 1-Pyrroline-5-carboxylate + AH2 (rxn05947, EC 1.5.99.8)
- Palmitoyl-CoA + A <=> (2E)-Hexadecenoyl-CoA + AH2 (rxn05956)
- H2O + 4-Hydroxybenzoate + A <=> O2 + p-Hydroxybenzaldehyde + AH2 (rxn05959, EC 1.14.99.-)
- H2O + alpha-Amino acid + A <=> NH3 + AH2 + 2-Oxo acid (rxn05980, EC 1.4.99.1)
- H2O + D-Phenylalanine + A <=> NH3 + Phenylpyruvate + AH2 (rxn05991, EC 1.4.99.1)
- UDPglucuronate + A <=> UDP + Glucuronide (rxn05992, EC 2.4.1.17)
- H2O + Thymine + A <=> AH2 + 5-Methylbarbiturate (rxn05999, EC 1.17.99.4)
- CELB + A <=> Cellobiose-1,5-lactone + AH2 (rxn06001, EC 1.1.99.18)
- H2O + Dimethylglycine + A <=> Formaldehyde + Sarcosine + AH2 (rxn06017, EC 1.5.8.4)
- L-Sorbose + A <=> 5-Dehydro-D-fructose + AH2 (rxn06026, EC 1.1.99.12)
- Sorbitol + A <=> L-Sorbose + AH2 (rxn06027, EC 1.1.99.21)
- GLCN + A <=> 2-Dehydro-D-gluconate + AH2 (rxn06034, EC 1.1.99.3)
- Androstanedione + A <=> Androstenedione + AH2 (rxn06053, EC 1.3.99.5)
- 5beta-Androstane-3,17-dione + A <=> Androstenedione + AH2 (rxn06054, EC 1.3.99.6)
- H2O + A + RCH2NH2 <=> NH3 + AH2 + RCHO (rxn06057, EC 1.4.99.4)
- S-Dihydroorotate + A <=> Orotate + AH2 (rxn06059, EC 1.3.99.11)
- H2O + Spermidine + A <=> 4-Aminobutanal + 1,3-Propanediamine + AH2 (rxn06061, EC 1.5.99.6)
- L-Pipecolate + A <=> delta1-Piperideine-6-L-carboxylate + AH2 (rxn06127, EC 1.5.99.3)
- 5beta-Pregnane-3,20-dione + A <=> Progesterone + AH2 (rxn06132, EC 1.3.99.6)
- Cyclohexanone + A <=> Cyclohex-2-enone + AH2 (rxn06137, EC 1.3.99.14)
- 2 H+ + Prostaglandin H2 + A <=> PGF2a + AH2 (rxn06146)
- Glutaryl-CoA + A <=> CO2 + Crotonyl-CoA + AH2 (rxn06172, EC 1.3.99.7)
- Androstanolone + A <=> Testosterone + AH2 (rxn06174, EC 1.3.99.5)
- 5beta-Dihydrotestosterone + A <=> Testosterone + AH2 (rxn06175, EC 1.3.99.6)
- H2O + Phenethylamine + A <=> NH3 + alpha-Tolualdehyde + AH2 (rxn06189, EC 1.4.9.2, 1.4.99.4)
- 3-Oxo-5beta-steroid + A <=> 3-Oxo-delta4-steroid + AH2 (rxn06203, EC 1.3.99.6)
- 3-Oxo-5alpha-steroid + A <=> 3-Oxo-delta4-steroid + AH2 (rxn06204, EC 1.3.99.5)
- H2O + N2 + A <=> Nitrous oxide + AH2 (rxn06246, EC 1.7.2.4)
- H2O + A + (R,S)-Nicotine <=> (S)-6-Hydroxynicotine + AH2 (rxn06265, EC 1.5.99.4)
- Dopaquinone + A <=> Leucodopachrome + AH2 (rxn06286)
- H2O + 2-Furoyl-CoA + A <=> S-(5-Hydroxy-2-furoyl)-CoA + AH2 (rxn06291, EC 1.3.99.8)
- H2O + Formylmethanofuran + A <=> CO2 + Methanofuran + AH2 (rxn06294, EC 1.2.99.5)
- A + PVA <=> AH2 + Oxidized polyvinyl alcohol (rxn06320, EC 1.1.2.6, 1.1.99.23)
- (R)-Pantolactone + A <=> 2-Dehydropantolactone + AH2 (rxn06327, EC 1.1.99.27)
- 2-Methylbutyryl-CoA + A <=> Tiglyl-CoA + AH2 (rxn06334, EC 1.3.8.1, 1.3.99.12)
- Ascorbate radical + A <=> Dehydroascorbate + AH2 (rxn06337)
- UroporphyrinogenIII + A <=> 6 H+ + Uroporphyrin III + AH2 (rxn06339)
- 3-Hydroxycyclohexanone + A <=> Dihydroresorcinol + AH2 (rxn06343, EC 1.1.99.26)
- L-Galactono-1,4-lactone + A <=> D-Galacturonolactone + AH2 (rxn06350)
- 18-Hydroxycorticosterone + A <=> 2 H+ + Aldosterone + AH2 (rxn06352)
- trans-4-Hydroxy-L-proline + A <=> 3-Hydroxy-L-1-pyrroline-5-carboxylate + AH2 (rxn06358, EC 1.5.99.8)
- H2O + Selenide + A <=> Selenite + AH2 (rxn06419, EC 1.8.99.1)
- Agaritine + A <=> gamma-L-Glutamyl-acceptor + 4-Hydroxymethylphenylhydrazine (rxn06423, EC 2.3.2.9)
- Ergosterol + A <=> 2 H+ + 5,7,22,24(28)-Ergostatetraenol + AH2 (rxn06450, EC 1.3.1.71)
- H2O + Quinaldate + A <=> Kynurenate + AH2 (rxn06457, EC 1.3.99.18)
- 11beta,21-Dihydroxy-3,20-oxo-5beta-pregnan-18-al + A <=> Aldosterone + AH2 (rxn06463)
- Desmosterol + A <=> 7-Dehydrodesmosterol + AH2 (rxn06464)
- 3-Oxosteroid + A <=> 3-Oxo-delta1-steroid + AH2 (rxn06471, EC 1.3.99.4)
- (S)-Mandelate + A <=> Benzoylformate + AH2 (rxn06486, EC 1.1.99.31)
- beta-Carotene + A <=> Lycopene + AH2 (rxn06497)
- gamma-Carotene + A <=> H+ + beta-Carotene + AH2 (rxn06498)
- (+)-Reticuline + A <=> 1,2-Dehydroreticuline + AH2 (rxn06501, EC 1.5.-.-)
- 5beta-Pregnane-11beta,21-diol-3,20-dione + A <=> Corticosterone + AH2 (rxn06506, EC 1.3.99.6)
- PAN + A <=> Pantol + AH2 (rxn06534)
- beta-Cyclopiazonate + A <=> alpha-Cyclopiazonate + AH2 (rxn06580, EC 1.21.99.1)
- Isovaleryl-CoA + A <=> Dimethylacryloyl-CoA + AH2 (rxn06585, EC 1.3.8.4)
- N-Hydroxy-L-tyrosine + A <=> CO2 + 4-Hydroxyphenylacetaldoxime + AH2 + H2 (rxn06593)
- (S)-4-Hydroxymandelate + A <=> 4-Hydroxybenzoylformate + AH2 (rxn06609, EC 1.1.99.31)
- CoproporphyrinogenIII + A <=> 6 H+ + Coproporphyrin III + AH2 (rxn06613)
- Dihydroneopterin + A <=> Neopterin + AH2 (rxn06746)
- 7alpha-Hydroxytestosterone + A <=> 7alpha-Hydroxyandrostenedione + AH2 (rxn06779)
- zeta-Carotene + A <=> Lycopene + AH2 (rxn06791)
- H+ + Neurosporene + A <=> beta-Zeacarotene + AH2 (rxn06793, EC 1.14.-.-)
- beta-Zeacarotene + A <=> gamma-Carotene + AH2 + H2 (rxn06794, EC 1.14.99.30)
- 21-Hydroxy-5beta-pregnane-3,11,20-trione + A <=> 11-Dehydrocorticosterone + AH2 (rxn06796, EC 1.3.99.6)
- H2O + 21-Deoxycortisol + A <=> O2 + 11beta-Hydroxyprogesterone + AH2 (rxn06797, EC 1.14.99.9)
- CoproporphyrinogenI + A <=> 6 H+ + Coproporphyrin I + AH2 (rxn06827)
- (3Z)-Phycocyanobilin + A <=> (3Z)-Phycoerythrobilin + AH2 (rxn06829)
- (3Z)-Phycocyanobilin + A <=> 2 H+ + (3Z)-Phytochromobilin + AH2 (rxn06839)
- 6-Keto-PGF1a + A <=> 6-Keto-PGE1 + AH2 (rxn06841)
- Thromboxane B2 + A <=> 11-Dehydro-thromboxane B2 + AH2 (rxn06842)
- Isopyridoxal + A <=> 5-Pyridoxolactone + AH2 (rxn06851)
- H2O + 2-Benzazine + A <=> 1(2H)-Isoquinolinone + AH2 (rxn06866, EC 1.3.99.16)
- H2O + Quinoline + A <=> 1(2H)-Isoquinolinone + AH2 (rxn06867, EC 1.3.99.17)
- H2O + Cinchonic acid + A <=> 2(1H)-Quinolinone + AH2 (rxn06873, EC 1.3.99.19)
- 4-Hydroxybenzoyl-CoA + A <=> H2O + Benzoyl-CoA + AH2 (rxn06896, EC 1.3.99.20)
- Glutaryl-CoA + A <=> Glutaconyl-1-CoA + AH2 (rxn06938, EC 1.3.99.32, 1.3.99.7)
- 2,6-Dihydroxycyclohexane-1-carboxyl-CoA + A <=> 6-Oxo-2-hydroxycyclohexane-1-carboxyl-CoA + AH2 (rxn06939, EC 1.1.-.-)
- Cyclohexane-1-carboxyl-CoA + A <=> Cyclohex-1-ene-1-carboxyl-CoA + AH2 (rxn06944, EC 1.3.-.-)
- Glycine + 2 A <=> CO2 + HCN + 2 AH2 (rxn06951, EC 1.4.99.5)
- H2O + N6-Dimethylallyladenine + A <=> Adenine + 3-Methylbut-2-enal + AH2 (rxn06952, EC 1.5.99.12)
- H2O + Ethylenzene + A <=> (S)-1-Phenylethanol + AH2 (rxn06960, EC 1.17.99.2)
- Arsenite + A <=> Arsenate + AH2 (rxn06964, EC 1.20.99.1)
- Cl- + TCE + A <=> PCE + AH2 (rxn06965, EC 1.97.1.8)
- A <=> AH2 (rxn07086, EC 1.1.99.18)
- 2-Hydroxy-4-isopropenylcyclohexane-1-carboxyl-CoA + A <=> 4-Isopropenyl-2-oxy-cyclohexanecarboxyl-CoA + AH2 (rxn07103, EC 1.1.-.-)
- O2 + Myrtenol + A <=> 2 H2O + Myrtenal + AH2 (rxn07106, EC 1.1.-.-)
- H2O + Myrtenal + A <=> Myrtenic acid + AH2 (rxn07107, EC 1.2.-.-)
- N-Hydroxy-L-tyrosine + A <=> CO2 + (Z)-4-Hydroxyphenylacetaldehyde-oxime + AH2 + H2 (rxn07119)
- 2-Dehydro-D-gluconate + A <=> 2,5-diketo-D-gluconate + AH2 (rxn07186, EC 1.1.99.4)
- Pyridoxol + A <=> Isopyridoxal + AH2 (rxn07187, EC 1.1.99.9)
- A + (2R)-Hydroxy-carboxylate <=> AH2 + 2-Oxo acid (rxn07188, EC 1.1.99.30)
- 13,14-Dihydroretinol + A <=> Retinol + AH2 (rxn07195, EC 1.3.99.23)
- H2O + A + D-Amino acid <=> NH3 + AH2 + 2-Oxo acid (rxn07196, EC 1.4.99.1)
- H2O + Taurine + A <=> NH3 + Sulfoacetaldehyde + AH2 (rxn07197, EC 1.4.99.2)
- Hydrazine + A <=> N2 + AH2 (rxn07198, EC 1.7.99.8)
- A + H2 <=> AH2 (rxn07201, EC 1.12.99.6)
- H2O + p-Cresol + A <=> p-Hydroxybenzaldehyde + AH2 (rxn07206, EC 1.17.99.1)
- H2O + Selenite + A <=> Selenate + AH2 (rxn07210, EC 1.97.1.9)
- A + Pyranose <=> AH2 + 2-Dehydropyranose (rxn07244, EC 1.1.99.29)
- A + Pyranoside <=> AH2 + 3-Dehydropyranoside (rxn07245, EC 1.1.99.29)
- H2O + (25R)-3alpha,7alpha,12alpha-Trihydroxy-5beta-cholestan-26-oyl-CoA + A <=> (24R,25R)-3alpha,7alpha,12alpha,24-Tetrahydroxy-5beta-cholestan-26- oyl-CoA + AH2 (rxn07253, EC 1.17.99.3)
- H2O + A + (R,S)-Nicotine <=> (R)-6-Hydroxynicotine + AH2 (rxn07736, EC 1.5.99.4)
- A + Citronellyl-CoA <=> Geranoyl-CoA + AH2 (rxn07878, EC 1.3.99.-)
- 2 H2O + Trithionate + A <=> 3 Sulfite + AH2 (rxn11417)
- CoproporphyrinogenIII + 3 A <=> Coproporphyrin III + 3 AH2 (rxn11593)
- 3 H2O + 4-Imidazolone-5-propanoate + A <=> NH3 + Formate + 4-Oxoglutaramate + AH2 (rxn11597)
- Phytoene + A <=> Phytofluene + AH2 (rxn11619, EC 1.3.5.5)
- Phytofluene + A <=> zeta-Carotene + AH2 (rxn11620, EC 1.3.5.5, 1.3.99.28)
- A + N-Hydroxy-amino acid <=> AH2 + 2-Oxoacid oxime (rxn11638, EC 1.14.13.-)
- H2O + Quinoline + A <=> 2(1H)-Quinolinone + AH2 (rxn11648, EC 1.3.99.17)
- H2O + Mg-Protoporphyrin IX 13-monomethyl ester + A <=> 13(1)-Hydroxy-Mg-protoporphyrin IX 13-monomethyl ester + AH2 (rxn11665)
- 13(1)-Hydroxy-Mg-protoporphyrin IX 13-monomethyl ester + A <=> 13(1)-Oxo-Mg-protoporphyrin IX 13-monomethyl ester + AH2 (rxn11666)
- 13(1)-Oxo-Mg-protoporphyrin IX 13-monomethyl ester + A <=> Divinylprotochlorophyllide + AH2 (rxn11667)
- 3 H2O + Selenide + 3 A <=> 2 H+ + Selenite + 3 AH2 (rxn11986, EC 1.8.99.1)
- H2O + Cinchonic acid + A <=> AH2 + 2-Oxo-1,2-dihydroquinoline-4-carboxylate (rxn12006, EC 1.3.99.19)
- H2O + Methanamine + A <=> NH3 + Formaldehyde + AH2 (rxn13964, EC 1.4.9.1)
- A + (25S)-3alpha,7alpha-Dihydroxy-5beta-cholestanoyl-CoA <=> 3alpha,7alpha-Dihydroxy-5beta-cholest-24-enoyl-CoA + AH2 (rxn14015, EC 1.17.99.3)
- H2O + Prostaglandin H2 + A <=> PGG2 + AH2 (rxn14018, EC 1.14.99.1)
- 2 ADP + 2 Phosphate + NH3 + A <=> H2O + 2 ATP + Hydroxylamine + AH2 (rxn14021, EC 1.3.7.8)
- 2 Ascorbate radical + A <=> 2 Dehydroascorbate + AH2 (rxn14128)
- GLCN + A <=> 2-Keto-D-gluconic acid + AH2 (rxn14158)
- LACT + A <=> 3-Ketolactose + AH2 (rxn14171, EC 1.1.99.13)
- 2 L-Ascorbate + A <=> 2 Ascorbate radical + AH2 (rxn14195, EC 1.14.-.-)
- 2-Keto-D-gluconic acid + A <=> 2,5-diketo-D-gluconate + AH2 (rxn14252)
- Isobutyryl-CoA + A <=> Methacrylyl-CoA + AH2 (rxn14277, EC 1.3.8.1, 1.3.99.-)
- A + QH2 <=> AH2 + Q (rxn14356, EC 1.6.5.3)
- H2O + Nitrite + A <=> Nitrate + AH2 (rxn14358, EC 1.7.99.4)
- A + (25S)-3alpha,7alpha,12alpha-Trihydroxy-5beta-cholestan-26-oyl-CoA <=> 3alpha,7alpha,12alpha-Trihydroxy-5beta-cholest-24-enoyl-CoA + AH2 (rxn14367, EC 1.17.99.3)
- beta-D-Glucose + A <=> Gluconolactone + AH2 (rxn15031, EC 1.1.99.10)
- A + alpha-D-Glucose <=> Gluconolactone + AH2 (rxn15032, EC 1.1.99.10)
- H2O + A + RCHO <=> AH2 + Fatty acid (rxn15054, EC 1.2.99.3, 1.2.99.6)
- alpha-Cellobiose + A <=> Cellobiose-1,5-lactone + AH2 (rxn15199, EC 1.1.99.18)
- beta-Cellobiose + A <=> Cellobiose-1,5-lactone + AH2 (rxn15200, EC 1.1.99.18)
- beta-Lactose + A <=> 3-Ketolactose + AH2 (rxn15232, EC 1.1.99.13)
- H2O + Nicotine + A <=> (S)-6-Hydroxynicotine + AH2 (rxn15374, EC 1.5.99.4)
- H2O + A + (R)-Nicotine <=> (S)-6-Hydroxynicotine + AH2 (rxn15375, EC 1.5.99.4)
- 3-Oxo-5beta-steroid + A <=> 3-Oxo-delta1-steroid + AH2 (rxn15423, EC 1.3.99.4)
- 3-Oxo-5alpha-steroid + A <=> 3-Oxo-delta1-steroid + AH2 (rxn15424, EC 1.3.99.4)
- H+ + I- + A + 3,3',5'-Triiodo-L-thyronine <=> T4 + AH2 (rxn15663, EC 1.97.1.11)
- A + Rhodopin <=> AH2 + 3,4-Dehydrorhodopin (rxn15684, EC 1.3.99.27)
- H2O + Nicotine + A <=> (R)-6-Hydroxynicotine + AH2 (rxn15708, EC 1.5.99.4)
- H2O + A + (R)-Nicotine <=> (R)-6-Hydroxynicotine + AH2 (rxn15709, EC 1.5.99.4)
- A + (2S)-Methylsuccinyl-CoA <=> Mesaconyl-CoA + AH2 (rxn16152)
- Formate + A <=> CO2 + AH2 (rxn16325, EC 1.1.99.33)
- D-Proline + A <=> 1-Pyrroline-2-carboxylate + AH2 (rxn16338, EC 1.5.99.13)
- L-Sorbose + A <=> AH2 + L-Sorbosone (rxn16395, EC 1.1.99.32)
- zeta-Carotene + 2 A <=> Lycopene + 2 AH2 (rxn16502, EC 1.3.99.26)
- 15-cis-Phytoene + 3 A <=> Neurosporene + 3 AH2 (rxn16537, EC 1.3.99.28)
- 15-cis-Phytoene + A <=> Phytofluene + AH2 (rxn16538, EC 1.3.99.28, 1.3.99.29)
- 15-cis-Phytoene + 2 A <=> zeta-Carotene + 2 AH2 (rxn16539, EC 1.3.99.29)
- 15-cis-Phytoene + 5 A <=> 5 AH2 + 3,4-Dehydrolycopene (rxn16549, EC 1.3.99.30)
- 15-cis-Phytoene + 4 A <=> Lycopene + 4 AH2 (rxn16562, EC 1.3.99.31)
- Androstenedione + A <=> AH2 + Androsta-1,4-diene-3,17-dione (rxn16722, EC 1.3.99.4)
- A + (S)-2-Methylbutanoyl-CoA <=> Tiglyl-CoA + AH2 (rxn39382)
- H2O + Quinoline + A <=> 2-Quinolone + AH2 (rxn39486)
- CELB + A <=> AH2 + (Glc)1(Glc-1,5-lactone)1 (rxn39673)
- A + (R)-2-Hydroxyacid <=> AH2 + 2-Oxo acid (rxn39793)
- H2O + 6-Hydroxypseudooxynicotine + A <=> AH2 + 2,6-Dihydroxypseudooxynicotine (rxn39814, EC 1.5.99.14)
- A + 2 1,2-Benzoquinone monoimine <=> Isophenoxazine + AH2 (rxn39920)
- A + 15,15'-dihydroxy-beta-carotene <=> 2 Retinal + AH2 (rxn39997)
- H2O + D-Glyceraldehyde + A <=> Glycerate + AH2 (rxn40156, EC 1.2.99.8)
- A + Dihydrourocanate <=> Urocanate + AH2 (rxn40162, EC 1.3.99.33)
- A + 2,3-Bis-(O-phytanyl)-sn-glycerol 1-phosphate <=> 2,3-Bis-O-(geranylgeranyl)glycerol 1-phosphate + AH2 (rxn40163, EC 1.3.99.34)
- A + (S)-2-Acetolactate <=> CO2 + DTYL + AH2 (rxn40288)
- (R)-2-Hydroxyglutarate + A <=> 2-Oxoglutarate + AH2 (rxn40333, EC 1.1.99.39)